Kinase: Syk (spleen associated tyrosine kinase)
Species: Rattus norvegicus
Database: PhosphoSitePlus kinase-substrate dataset
Notation: residue and position, then seven residues on each side, with modifiable residues in lower case

Substrates (3):
- Lcp2 (lymphocyte cytosolic protein 2): Y128 DGEDDGDyESPNEEE (in vivo)
- Syk (spleen associated tyrosine kinase): Y520 LRADENyyKAQTHGK in PK_Tyr_Ser-Thr (in vitro, human kinase); Y519 ALRADENyyKAQTHG in PK_Tyr_Ser-Thr (in vitro, human kinase)
- Lat (linker for activation of T cells): Y234 DGEEAPDyENLQELN in LAT (in vivo)
